Possible Homo sapiens genes, matched automatically to the figure's text: DNMT3A, UBB, SP1, VEGFA

Caption: Model showing the antitumor mechanism by which UBB affects angiogenesis via the SP1-VEGFA signaling pathway
Paper: Downregulation of UBB potentiates SP1/VEGFA-dependent angiogenesis in clear cell renal cell carcinoma. Jinpeng Wang, et al. Oncogene. 2024 Mar 11;43(18). PMC11065696, F7
Pathway figure: Mechanistic scheme of UBB in ccRCC
